Organism: Homo sapiens
Source: HPA subcellular, additional location

Members (2):
- SLC30A3, SLC6A13

Category: Cytosol;Nucleoli;Nucleoplasm